Curated chemical-gene interactions, Comparative Toxicogenomics Database (part 2 of 2)
Organism: Homo sapiens

- [SLC6A3 protein polymorphism affects the susceptibility to Cocaine] which affects the uptake of the compound (PMID 31009648)
- [SLC6A3 protein polymorphism affects the susceptibility to Methylphenidate] which affects the uptake of the compound (PMID 31009648)
- SLC6A3 protein polymorphism affects the uptake of the compound (PMID 31009648)
- SLC6A3 protein promotes the reaction [the compound results in increased activity of TAAR1 protein] (PMID 17234900)
- SLC6A3 protein results in increased import of the compound (PMID 27555326)
- SLC6A3 protein results in increased susceptibility to the compound (PMID 23313730)
- SLC6A3 protein results in increased transport of the compound (PMID 11707631)
- SLC6A3 protein results in increased uptake of the compound (PMID 16005927, 17250655, 20875051)
- [SNCA protein affects the localization of SLC6A3 protein] which affects the uptake of the compound (PMID 19032594)
- Sulpiride inhibits the reaction [the compound affects the localization of SLC6A3 protein] (PMID 20875051)
- Sulpiride inhibits the reaction [SLC6A3 protein results in increased uptake of the compound] (PMID 20875051)
- vanoxerine inhibits the reaction [SLC6A3 protein results in increased uptake of the compound] (PMID 17250655)
- Wortmannin inhibits the reaction [SLC6A3 protein results in increased uptake of the compound] (PMID 20875051)
- Citalopram inhibits the reaction [SLC6A4 protein promotes the reaction [the compound results in increased activity of TAAR1 protein]] (PMID 17234900)
- indatraline inhibits the reaction [SLC6A4 protein promotes the reaction [the compound results in increased activity of TAAR1 protein]] (PMID 17234900)
- SLC6A4 protein promotes the reaction [the compound results in increased activity of TAAR1 protein] (PMID 17234900)
- the compound inhibits the reaction [SNCA protein results in decreased abundance of the compound] (PMID 27026137)
- the compound inhibits the reaction [SNCA protein results in decreased abundance of Glutathione] (PMID 27026137)
- the compound inhibits the reaction [SNCA protein results in increased abundance of Thiobarbituric Acid Reactive Substances] (PMID 27026137)
- geraniol inhibits the reaction [SNCA protein results in decreased abundance of the compound] (PMID 27026137)
- SNCA gene mutant form results in increased susceptibility to the compound (PMID 15234109)
- SNCA protein affects the abundance of the compound (PMID 17131421, 22319455)
- SNCA protein affects the uptake of the compound (PMID 19032594)
- SNCA protein results in decreased abundance of the compound (PMID 27026137)
- TRAP1 protein inhibits the reaction [SNCA protein affects the abundance of the compound] (PMID 22319455)
- Mefenamic Acid inhibits the reaction [SULT1A1 protein results in increased sulfation of the compound] (PMID 11181495)
- SULT1A1 protein results in increased metabolism of the compound (PMID 10623578)
- 2,6-dichloro-4-nitrophenol inhibits the reaction [SULT1A3 protein results in increased sulfation of the compound] (PMID 11425650, 15531517)
- 3,3'-diiodothyronine inhibits the reaction [SULT1A3 protein results in increased sulfation of the compound] (PMID 15531517)
- Clioquinol inhibits the reaction [SULT1A3 protein results in increased sulfation of the compound] (PMID 21820498)
- daidzein inhibits the reaction [SULT1A3 protein results in increased sulfation of the compound] (PMID 15531517)
- Ethanol inhibits the reaction [SULT1A3 protein results in increased sulfation of the compound] (PMID 14570759)
- Genistein inhibits the reaction [SULT1A3 protein results in increased sulfation of the compound] (PMID 15531517)
- Mefenamic Acid inhibits the reaction [SULT1A3 protein results in increased sulfation of the compound] (PMID 11181495)
- Sodium Chloride inhibits the reaction [SULT1A3 protein results in increased sulfation of the compound] (PMID 11425650, 15531517)
- SULT1A3 protein results in increased metabolism of the compound (PMID 10623578)
- SULT1A3 protein results in increased sulfation of the compound (PMID 11181495, 14570759, 19646966)
- Thyroxine inhibits the reaction [SULT1A3 protein results in increased sulfation of the compound] (PMID 15531517)
- Triiodothyronine inhibits the reaction [SULT1A3 protein results in increased sulfation of the compound] (PMID 15531517)
- Triiodothyronine, Reverse inhibits the reaction [SULT1A3 protein results in increased sulfation of the compound] (PMID 15531517)
- TH protein results in increased chemical synthesis of the compound (PMID 19815691)
- TNF protein inhibits the reaction [Methamphetamine results in decreased uptake of the compound] (PMID 14999072)
- TNF protein inhibits the reaction [Methamphetamine results in increased secretion of the compound] (PMID 14999072)
- TNF protein results in increased uptake of the compound (PMID 14999072)
- VDR protein results in increased abundance of the compound (PMID 27450565)

Effects on cell and tissue processes:
- the compound results in increased aggresome assembly, in Neural Stem Cells, Cell Line, Tumor (PMID 26754951)
- [the compound results in increased aggresome assembly] which affects the localization of DISC1 protein, in Neural Stem Cells, Cell Line, Tumor (PMID 26754951)
- the compound results in increased apoptotic process, in Blood, Lymphocytes, Cells, Cultured (PMID 10987355)
- the compound results in increased apoptotic process, in Brain, Cell Line, Tumor (PMID 22987761)
- Propranolol inhibits the reaction [the compound results in increased apoptotic process], in Blood, Lymphocytes, Cells, Cultured (PMID 10987355)
- the compound results in decreased ATP biosynthetic process, in Neurons, Cell Line, Tumor (PMID 28980048)
- polydatin inhibits the reaction [the compound results in decreased ATP biosynthetic process], in Neurons, Cell Line, Tumor (PMID 28980048)
- U 0126 inhibits the reaction [polydatin inhibits the reaction [the compound results in decreased ATP biosynthetic process]], in Neurons, Cell Line, Tumor (PMID 28980048)
- XMD 8-92 inhibits the reaction [polydatin inhibits the reaction [the compound results in decreased ATP biosynthetic process]], in Neurons, Cell Line, Tumor (PMID 28980048)
- Acetylcysteine inhibits the reaction [the compound results in increased cell death], in Cells, Cultured, Melanocytes (PMID 17481858)
- [the compound co-treated with SLC6A3 protein] results in increased cell death, in HEK293 Cells (PMID 23313730)
- the compound promotes the reaction [Copper results in increased cell death] (PMID 23792957)
- the compound promotes the reaction [Mercury results in increased cell death] (PMID 23792957)
- the compound promotes the reaction [SNCA protein results in increased cell death], in Dopaminergic Neurons, Cell Line, Transformed (PMID 21735318)
- the compound results in increased cell death, in Cells, Cultured, Keratinocytes (PMID 17481858)
- the compound results in increased cell death, in Cells, Cultured, Melanocytes (PMID 17481858)
- Glutathione inhibits the reaction [the compound results in increased cell death], in Cells, Cultured, Melanocytes (PMID 17481858)
- Manganese affects the reaction [[the compound co-treated with SLC6A3 protein] results in increased cell death], in HEK293 Cells (PMID 23313730)
- Paraquat promotes the reaction [the compound promotes the reaction [SNCA protein results in increased cell death]], in Dopaminergic Neurons, Cell Line, Transformed (PMID 21735318)
- the compound results in decreased cell growth, in Neurons, Cell Line, Tumor (PMID 28980048)
- polydatin inhibits the reaction [the compound results in decreased cell growth], in Neurons, Cell Line, Tumor (PMID 28980048)
- the compound results in decreased cell population proliferation, in Brain, Cell Line, Tumor (PMID 22987761)
- the compound results in decreased cell population proliferation, in Neurons, Cell Line, Tumor (PMID 24631677, 24675778)
- the compound affects cellular calcium ion homeostasis, in Mesencephalon, Neural Stem Cells, Cell Line, Intracellular Space (PMID 33269408)
- Nifedipine inhibits the reaction [the compound affects cellular calcium ion homeostasis], in Mesencephalon, Neural Stem Cells, Cell Line, Intracellular Space (PMID 33269408)
- NNC 55-0396 inhibits the reaction [the compound affects cellular calcium ion homeostasis], in Mesencephalon, Neural Stem Cells, Cell Line, Intracellular Space (PMID 33269408)
- Nomifensine inhibits the reaction [the compound affects cellular calcium ion homeostasis], in Mesencephalon, Neural Stem Cells, Cell Line, Intracellular Space (PMID 33269408)
- Tetrodotoxin inhibits the reaction [the compound affects cellular calcium ion homeostasis], in Mesencephalon, Neural Stem Cells, Cell Line, Intracellular Space (PMID 33269408)
- [the compound co-treated with SLC6A3 protein] results in increased cellular response to toxic substance, in HEK293 Cells (PMID 23628791)
- LRRK2 mutant form promotes the reaction [[the compound co-treated with SLC6A3 protein] results in increased cellular response to toxic substance], in HEK293 Cells (PMID 23628791)
- Manganese promotes the reaction [[the compound co-treated with SLC6A3 protein] results in increased cellular response to toxic substance], in HEK293 Cells (PMID 23628791)
- Manganese promotes the reaction [LRRK2 mutant form promotes the reaction [[the compound co-treated with SLC6A3 protein] results in increased cellular response to toxic substance]], in HEK293 Cells (PMID 23628791)
- the compound results in increased cysteine-type endopeptidase activity, in Neurons, Cell Line, Tumor (PMID 28980048)
- polydatin inhibits the reaction [the compound results in increased cysteine-type endopeptidase activity], in Neurons, Cell Line, Tumor (PMID 28980048)
- [1-Methyl-4-phenylpyridinium affects dopamine metabolic process] which results in decreased abundance of the compound, in Neurons, Cell Line, Tumor (PMID 29575151)
- [1-Methyl-4-phenylpyridinium results in increased dopamine metabolic process] which results in decreased abundance of the compound, in Neural Stem Cells, Cell Line, Tumor (PMID 30463061)
- [CHD8 protein affects dopamine metabolic process] which affects the abundance of the compound, in Neural Stem Cells, Cell Line (PMID 34259569)
- Curcumin inhibits the reaction [[1-Methyl-4-phenylpyridinium results in increased dopamine metabolic process] which results in decreased abundance of the compound], in Neural Stem Cells, Cell Line, Tumor (PMID 30463061)
- NEAT1 mRNA affects the reaction [[1-Methyl-4-phenylpyridinium affects dopamine metabolic process] which results in decreased abundance of the compound], in Neurons, Cell Line, Tumor (PMID 29575151)
- [[Pargyline co-treated with Tolcapone co-treated with Levodopa] affects dopamine metabolic process] which results in increased abundance of and results in increased secretion of the compound, in Mesencephalon, Dopaminergic Neurons, Cell Line, Transformed (PMID 36614176)
- [[Thimerosal co-treated with Aluminum Hydroxide] affects dopamine metabolic process] which results in increased abundance of the compound, in Neurons, Cell Line, Tumor (PMID 36411272)
- [bisphenol A results in decreased dopaminergic neuron differentiation] which results in decreased secretion of the compound, in Embryo, Mammalian, Stem Cells (PMID 27271280)
- [IGF1 protein inhibits the reaction [bisphenol A results in decreased dopaminergic neuron differentiation]] which results in increased secretion of the compound, in Embryo, Mammalian, Stem Cells (PMID 27271280)
- the compound affects glomerular filtration, in Urine (PMID 8382588)
- the compound results in increased glutathione biosynthetic process, in Cell Line, Tumor (PMID 23377617)
- Zinc deficiency inhibits the reaction [the compound results in increased glutathione biosynthetic process], in Cell Line, Tumor (PMID 23377617)
- the compound inhibits the reaction [[SNCA protein results in increased positive regulation of transferase activity] which results in increased glutathione transferase activity], in Head (PMID 27026137)
- the compound results in increased lipid catabolic process, in Neurons, Cell Line, Tumor (PMID 28980048)
- polydatin inhibits the reaction [the compound results in increased lipid catabolic process], in Neurons, Cell Line, Tumor (PMID 28980048)
- the compound results in increased negative regulation of ion transmembrane transporter activity, in Astrocytes, Cells, Cultured (PMID 12485400)
- [the compound results in increased negative regulation of ion transmembrane transporter activity] which results in decreased uptake of 1-Methyl-4-phenylpyridinium, in Astrocytes, Cells, Cultured (PMID 12485400)
- the compound results in increased peptidase activity, in Neurons, Cell Line, Tumor (PMID 28980048)
- polydatin inhibits the reaction [the compound results in increased peptidase activity], in Neurons, Cell Line, Tumor (PMID 28980048)
- U 0126 inhibits the reaction [polydatin inhibits the reaction [the compound results in increased peptidase activity]], in Neurons, Cell Line, Tumor (PMID 28980048)
- XMD 8-92 inhibits the reaction [polydatin inhibits the reaction [the compound results in increased peptidase activity]], in Neurons, Cell Line, Tumor (PMID 28980048)
- Butaclamol inhibits the reaction [[the compound results in increased activity of DRD3 protein] which results in increased positive regulation of adenylate cyclase-activating G protein-coupled receptor signaling pathway], in CHO Cells (PMID 31323226)
- Clozapine inhibits the reaction [[the compound results in increased activity of DRD4 protein] which results in increased positive regulation of adenylate cyclase-activating G protein-coupled receptor signaling pathway], in CHO Cells (PMID 31323226)
- [the compound results in increased activity of DRD1 protein] which results in increased positive regulation of adenylate cyclase-activating G protein-coupled receptor signaling pathway, in CHO Cells (PMID 31323226)
- [the compound results in increased activity of DRD3 protein] which results in increased positive regulation of adenylate cyclase-activating G protein-coupled receptor signaling pathway, in CHO Cells (PMID 31323226)
- [the compound results in increased activity of DRD4 protein] which results in increased positive regulation of adenylate cyclase-activating G protein-coupled receptor signaling pathway, in CHO Cells (PMID 31323226)
- SCH 23390 inhibits the reaction [[the compound results in increased activity of DRD1 protein] which results in increased positive regulation of adenylate cyclase-activating G protein-coupled receptor signaling pathway], in CHO Cells (PMID 31323226)
- the compound analog results in increased positive regulation of cell death, in Cell Line, Tumor (PMID 27026709)
- [the compound co-treated with Hypochlorous Acid] results in increased positive regulation of cell death, in Cell Line, Tumor (PMID 27026709)
- SLC6A3 protein promotes the reaction [the compound analog results in increased positive regulation of cell death], in Cell Line, Tumor (PMID 27026709)
- 3-(4-(morpholin-4-yl)-7H-pyrrolo(2,3-d)pyrimidin-5-yl)benzonitrile inhibits the reaction [[Paraquat co-treated with Maneb] inhibits the reaction [the compound results in increased positive regulation of cytosolic calcium ion concentration]], in Mesenchymal Stem Cells, Neurons (PMID 34897981)
- 3-(4-(morpholin-4-yl)-7H-pyrrolo(2,3-d)pyrimidin-5-yl)benzonitrile promotes the reaction [the compound results in increased positive regulation of cytosolic calcium ion concentration], in Mesenchymal Stem Cells, Neurons (PMID 34897981)
- the compound results in increased positive regulation of cytosolic calcium ion concentration, in Mesenchymal Stem Cells, Neurons (PMID 34897981)
- [Paraquat co-treated with Maneb] inhibits the reaction [the compound results in increased positive regulation of cytosolic calcium ion concentration], in Mesenchymal Stem Cells, Neurons (PMID 34897981)
- Plant Extracts inhibits the reaction [[Paraquat co-treated with Maneb] inhibits the reaction [the compound results in increased positive regulation of cytosolic calcium ion concentration]], in Mesenchymal Stem Cells, Neurons (PMID 34897981)
- [[Bupropion results in increased positive regulation of protein localization to cell surface] which affects the localization of SLC6A3 protein mutant form] which results in increased import of the compound, in HEK293 Cells (PMID 27555326)
- [[Bupropion results in increased positive regulation of protein localization to cell surface] which affects the localization of SLC6A3 protein] which results in increased import of the compound, in HEK293 Cells (PMID 27555326)
- [[Ibogaine results in increased positive regulation of protein localization to cell surface] which affects the localization of SLC6A3 protein mutant form] which results in increased import of the compound, in HEK293 Cells (PMID 27555326)
- [[Ibogaine results in increased positive regulation of protein localization to cell surface] which affects the localization of SLC6A3 protein] which results in increased import of the compound, in HEK293 Cells (PMID 27555326)
- the compound inhibits the reaction [SNCA protein results in increased positive regulation of transferase activity], in Head (PMID 27026137)
- the compound inhibits the reaction [SNCA protein results in increased protein oxidation], in Head (PMID 27026137)
- the compound results in increased reactive oxygen species metabolic process, in Neurons, Cell Line, Tumor (PMID 24631677)
- Bisoprolol inhibits the reaction [the compound results in increased regulation of blood pressure], in Blood Vessels (PMID 8532072)
- [Dobutamine co-treated with the compound] results in decreased regulation of blood pressure, in Cardiovascular System (PMID 9175527)
- the compound affects regulation of blood pressure, in Cardiovascular System (PMID 2747604)
- the compound inhibits the reaction [Milrinone results in decreased regulation of blood pressure], in Blood Vessels (PMID 12622495)
- the compound results in increased regulation of blood pressure, in Cardiovascular System (PMID 15502456, 17015536, 20594502)
- the compound results in increased regulation of blood pressure, in Blood Vessels (PMID 10369619, 8532072)
- [Milrinone co-treated with the compound] results in decreased regulation of blood pressure, in Lung, Blood Vessels (PMID 10667021)
- [Milrinone co-treated with the compound] results in increased regulation of blood pressure, in Arteries (PMID 12419727)
- [Norepinephrine co-treated with the compound] results in increased regulation of blood pressure, in Blood Vessels (PMID 15518130)
- Propranolol inhibits the reaction [the compound results in increased regulation of blood pressure], in Blood Vessels (PMID 8532072)
- Bisoprolol inhibits the reaction [the compound results in increased regulation of heart rate], in Heart (PMID 8532072)
- [Dobutamine co-treated with the compound] results in increased regulation of heart rate, in Heart (PMID 9175527)
- the compound inhibits the reaction [Milrinone results in increased regulation of heart rate], in Heart (PMID 12622495)
- the compound results in increased regulation of heart rate, in Heart (PMID 7568905, 8532072)
- Propranolol inhibits the reaction [the compound results in increased regulation of heart rate], in Heart (PMID 8532072)
- SNCA protein promotes the reaction [[the compound co-treated with Paraquat] affects regulation of membrane permeability], in Dopaminergic Neurons, Cell Line, Transformed (PMID 21735318)
- the compound results in increased renal sodium excretion, in Urine (PMID 8532072)
- [the compound co-treated with SLC6A3 protein] results in increased response to oxidative stress, in HEK293 Cells (PMID 23628791)
- LRRK2 mutant form promotes the reaction [[the compound co-treated with SLC6A3 protein] results in increased response to oxidative stress], in HEK293 Cells (PMID 23628791)
- the compound results in increased vasoconstriction, in Thoracic Arteries (PMID 7900930)
- the compound results in increased vasoconstriction, in Radial Artery (PMID 14688690)
- Phenoxybenzamine inhibits the reaction [the compound results in increased vasoconstriction], in Radial Artery (PMID 14688690)

Compound: Dopamine (MeSH D004298)
